An enzyme

Reaction
* D-arabinono-1,4-lactone + H2O = D-arabinonate

Reactions in KEGG
* D-Arabinono-1,4-lactone + H2O <=> D-Arabinonate (R02714)

Substrates
* D-arabinono-1,4-lactone; H2O

Products
* D-arabinonate

Pathways
* Ascorbate and aldarate metabolism (map00053)
* Metabolic pathways (map01100)

This enzyme is D-arabinonolactonase.
EC 3.1.1.30
Class: Hydrolases > Acting on ester bonds > Carboxylic-ester hydrolases
Systematic name: D-arabinono-1,4-lactone lactonohydrolase

History
* EC 3.1.1.30 created 1972

References
* PALLERONI NJ and DOUDOROFF M. Metabolism of carbohydrates by Pseudomonas saccharophila. III. Oxidation of D-arabinose. J Bacteriol 74:180-5 (1957) PMID:13475218
